# delta1PCDH to PP1alpha signaling
KEGG network element N02002, Homo sapiens
Type: Reference

## Definition
PCDHD1 -| PPP1CA

## Steps
1. PCDHD1 (PCDH1, PCDH7, PCDH9, PCDH11X, PCDH11Y, PCDH20) inhibits PPP1CA.

## Genes
- PCDH1; protocadherin 1 (GeneID 5097)
- PCDH7; protocadherin 7 (GeneID 5099)
- PCDH9; protocadherin 9 (GeneID 5101)
- PCDH11X; protocadherin 11 X-linked (GeneID 27328)
- PCDH11Y; protocadherin 11 Y-linked (GeneID 83259)
- PCDH20; protocadherin 20 (GeneID 64881)
- PPP1CA; protein phosphatase 1 catalytic subunit alpha (GeneID 5499)

## Network maps
- Cadherin signaling (nt06549)

## Pathways
- Cadherin signaling (hsa04519)

## References
- Kahr I et al. Delta-protocadherins in health and disease. Prog Mol Biol Transl Sci 116:169-92 (2013) doi:10.1016/B978-0-12-394311-8.00008-X
- Kim SY et al. Non-clustered protocadherin. Cell Adh Migr 5:97-105 (2011) doi:10.4161/cam.5.2.14374
